One subsystem of OptFlux repository model iAbaylyiV4, a genome-scale metabolic model of Acinetobacter baylyi ADP1: 3 reactions and 3 genes.
The model file names no subsystems; reactions are grouped by the subsystem or pathway that their identifiers have in BiGG, VMH, KEGG or MetaCyc, so a group may be only a fragment of its pathway.

1. muconolactone delta-isomerase
   2,5-dihydro-5-oxofuran-2-acetate <=> 3-oxoadipate-enol-lactone  (cytosol)
   Genes: catC [ACIAD1447]

2. 3-oxoadipate enol-lactonase
   3-oxoadipate-enol-lactone + h2o <=> 3-ketoadipate  (cytosol)
   Genes: pcaD [ACIAD1708] or pcaD [ACIAD1451]

3. muconate cycloisomerase
   2,5-dihydro-5-oxofuran-2-acetate <=> cis,cis-muconate  (cytosol)
   Genes: ACIAD_RS06680 [ACIAD1446]

Subsystem: catechol degradation to beta-ketoadipate